Reaction: H2O + LC3B-GST <-> LC3B + GST (SABIO-RK)

Homo sapiens: Cysteine endopeptidases (EC 3.4.22), ATG4D (Q86TL0), MAP1LC3B (Q9GZQ8). Source: Kinetics comparisons of mammalian Atg4 homologues indicate selective preferences toward diverse Atg8 substrates (PMID 21177865).
  - LC3B-GST + H2O => LC3B + GST; tissue HEK-293A cell; recombinant; pH 7.2, 37 °C; concentration(LC3B-GST) 0 to 2e-05 M, kcat/Km(LC3B-GST) 34.2 M^-1 s^-1, Km(LC3B-GST) 1.31e-05 ± 2.7e-06 M
Homo sapiens: Cysteine endopeptidases (EC 3.4.22), ATG4A (Q8WYN0), MAP1LC3B (Q9GZQ8). Source: Kinetics comparisons of mammalian Atg4 homologues indicate selective preferences toward diverse Atg8 substrates (PMID 21177865).
  - H2O + LC3B-GST => LC3B + GST; tissue HEK-293A cell; recombinant; pH 7.2, 37 °C; concentration(LC3B-GST) 0 to 1.5e-05 M, Km(LC3B-GST) 3.39e-05 ± 5.1e-06 M, kcat/Km(LC3B-GST) 58.5 M^-1 s^-1
Homo sapiens: Cysteine endopeptidases (EC 3.4.22), ATG4C (Q96DT6), MAP1LC3B (Q9GZQ8). Source: Kinetics comparisons of mammalian Atg4 homologues indicate selective preferences toward diverse Atg8 substrates (PMID 21177865).
  - H2O + LC3B-GST => LC3B + GST; tissue HEK-293A cell; recombinant; pH 7.2, 37 °C; Km(LC3B-GST) 4.75e-05 ± 2.4e-06 M, concentration(LC3B-GST) 0 to 2e-05 M, kcat/Km(LC3B-GST) 12.2 M^-1 s^-1
Homo sapiens: Cysteine endopeptidases (EC 3.4.22), MAP1LC3B (Q9GZQ8), ATG4B (Q9Y4P1). Source: Kinetics comparisons of mammalian Atg4 homologues indicate selective preferences toward diverse Atg8 substrates (PMID 21177865).
  - LC3B-GST + H2O => LC3B + GST; tissue HEK-293A cell; recombinant; pH 7.2, 37 °C; concentration(LC3B-GST) 0 to 2e-05 M, Km(LC3B-GST) 5.1e-06 ± 5e-07 M, kcat/Km(LC3B-GST) 8.96e+04 M^-1 s^-1
  - H2O + LC3B-GST => GST + LC3B; tissue HEK-293A cell
Homo sapiens: Cysteine endopeptidases (EC 3.4.22), ATG4B (Q9Y4P1), MAP1LC3B (Q9GZQ8). Source: Kinetics comparisons of mammalian Atg4 homologues indicate selective preferences toward diverse Atg8 substrates (PMID 21177865).
  - LC3B-GST + H2O => LC3B + GST; tissue HEK-293A cell